1-N-methyl-5-thiotetrazole
Danio rerio, Comparative Toxicogenomics Database, MeSH C038625

1-N-methyl-5-thiotetrazole results in increased expression of mRNA:
- adcyap1b, cacng1a, celf4, has1, igfbp3, oaz2b, pbld2, tnni1a, usp13 (PMID 28465218)
- slc12a3 (PMID 29689360)

1-N-methyl-5-thiotetrazole results in decreased expression of mRNA:
- ft2, nrcama (PMID 28465218)
